a ganglioside GM1 (d18:1(4E)) + H2O = beta-D-Gal-(1->3)-beta-D-GalNAc-(1->4)-[alpha-Neu5Ac-(2->3)]-beta-D-Gal-(1->4)-D-Glc + an N-acylsphing-4-enine
Rhea reaction RHEA:86915

Left side:
- a ganglioside GM1 (d18:1(4E)) [α-N-acetylneuraminosyl-(2→3)-[β-D-galactosyl-(1→3)-N-acetyl-β-D-galactosaminyl-(1→4)]-β-D-galactosyl-(1→4)-β-D-glucosyl-(1↔1')--N-acylsphingosine(1−)]: CHEBI:77709; formula C56H95N3O31R, charge -1; SMILES *C(=O)N[C@@H](CO[C@@H]1O[C@H](CO)[C@@H](O[C@@H]2O[C@H](CO)[C@H](O[C@@H]3O[C@H](CO)[C@H](O)[C@H](O[C@@H]4O[C@H](CO)[C@H](O)[C@H](O)[C@H]4O)[C@H]3NC(C)=O)[C@H](O[C@]3(C(=O)[O-])C[C@H](O)[C@@H](NC(C)=O)[C@H]([C@H](O)[C@H](O)CO)O3)[C@H]2O)[C@H](O)[C@H]1O)[C@H](O)/C=C/CCCCCCCCCCCCC
- H2O [water]: CHEBI:15377; formula H2O, charge 0; SMILES O
Right side:
- beta-D-Gal-(1->3)-beta-D-GalNAc-(1->4)-[alpha-Neu5Ac-(2->3)]-beta-D-Gal-(1->4)-D-Glc [β-D-Galp-(1→3)-β-D-GalpNAc-(1→4)-[α-Neup5Ac-(2→3)]-β-D-Galp-(1→4)-D-Glcp(1−)]: CHEBI:156537; formula C37H61N2O29, charge -1; SMILES CC(=O)N[C@H]1[C@H](O[C@@H]2[C@H](O[C@]3(C(=O)[O-])C[C@H](O)[C@@H](NC(C)=O)[C@H]([C@H](O)[C@H](O)CO)O3)[C@@H](O)[C@H](O[C@H]3[C@H](O)[C@@H](O)C(O)O[C@@H]3CO)O[C@@H]2CO)O[C@H](CO)[C@H](O)[C@@H]1O[C@@H]1O[C@H](CO)[C@H](O)[C@H](O)[C@H]1O
- an N-acylsphing-4-enine [N-acylsphingosine]: CHEBI:52639; formula C19H36NO3R, charge 0; SMILES [1*]C(=O)N[C@@H](CO)[C@H](O)/C=C/CCCCCCCCCCCCC
Reaction SMILES (left to right): *C(=O)N[C@@H](CO[C@@H]1O[C@H](CO)[C@@H](O[C@@H]2O[C@H](CO)[C@H](O[C@@H]3O[C@H](CO)[C@H](O)[C@H](O[C@@H]4O[C@H](CO)[C@H](O)[C@H](O)[C@H]4O)[C@H]3NC(C)=O)[C@H](O[C@]3(C(=O)[O-])C[C@H](O)[C@@H](NC(C)=O)[C@]([H])([C@H](O)[C@H](O)CO)O3)[C@H]2O)[C@H](O)[C@H]1O)[C@H](O)/C=C/CCCCCCCCCCCCC.[H]O[H]>>[H][C@@]1([C@H](O)[C@H](O)CO)O[C@@](O[C@@H]2[C@@H](O)[C@H](O[C@H]3[C@H](O)[C@@H](O)C(O)O[C@@H]3CO)O[C@H](CO)[C@@H]2O[C@@H]2O[C@H](CO)[C@H](O)[C@H](O[C@@H]3O[C@H](CO)[C@H](O)[C@H](O)[C@H]3O)[C@H]2NC(C)=O)(C(=O)[O-])C[C@H](O)[C@H]1NC(C)=O.[1*]C(=O)N[C@@H](CO)[C@H](O)/C=C/CCCCCCCCCCCCC
Status: preliminary, chemically balanced.
Comment: Inferred based on the activity described in RHEA:65544
Specific form of: a ganglioside GM1 + H2O = beta-D-Gal-(1->3)-beta-D-GalNAc-(1->4)-[alpha-Neu5Ac-(2->3)]-beta-D-Gal-(1->4)-D-Glc + an N-acyl-sphingoid base (RHEA:65544)
